Lysinuric Protein Intolerance (LPI) (SMP0000585, PW000561)

Organism: Homo sapiens
Category: Metabolite Pathway / Disease

Summary
Lysinuric protein intolerance (LPI), also called hyperdibasic aminoaciduria, is a rare inborn error of metabolism (IEM) and autosomal recessive disorder of the kidney function pathway. It is caused by a mutation in the SLC7A7 gene which encodes the Y+L amino acid transporter 1 protein, which is involved in the uptake of amino acids, both with sodium for neutral amino acids, and without for dibasic amino acids. In this disorder, the amino acids lysin, arginine and ornithine, found in protein, cannot be broken down, which can cause problems in the systems that use these amino acids, such as the urea cycle. LPI is characterized by a shortage of lysine, arginine and ornithine within the body, causing elevated ammonia levels in the blood. Symptoms of the disorder include failure to thrive after weaning, nausea and vomiting following a meal containing large amounts of protein, as well as osteoporosis, and lung and kidney problems. Treatment with a protein restricted diet is effective, as well as prescription of medication to lower the levels of ammonia in the blood. It is estimated that the LPI affects 1 in 60,000 individuals in certain populations such as in Finland and Japan, and less frequently outside these populations.

Proteins
Sodium/potassium-transporting ATPase subunit alpha-3 (ATP1A3, P13637); Solute carrier family 22 member 2 (SLC22A2, O15244); ATPase, (Na+)/K+ transporting, beta 4 polypeptide (B7ZKV8); Chloride channel protein ClC-Ka (CLCNKA, P51800); Sodium/potassium-transporting ATPase subunit gamma (FXYD2, P54710); Large neutral amino acids transporter small subunit 2 (SLC7A8, Q9UHI5); Sodium/potassium-transporting ATPase subunit beta-3 (ATP1B3, P54709); Solute carrier family 12 member 6 (SLC12A6, Q9UHW9); Sodium- and chloride-dependent transporter XTRP3 (SLC6A20, Q9NP91); Solute carrier family 22 member 6 (SLC22A6, Q4U2R8); 4F2 cell-surface antigen heavy chain (SLC3A2, P08195); Y+L amino acid transporter 1 (SLC7A7, Q9UM01); Y+L amino acid transporter 2 (SLC7A6, Q92536); Sodium/potassium-transporting ATPase subunit beta-1 (ATP1B1, P05026); Amiloride-sensitive sodium channel subunit delta (SCNN1D, P51172); Solute carrier family 12 member 3 (SLC12A3, P55017); Amiloride-sensitive sodium channel subunit beta (SCNN1B, P51168); Sodium/potassium-transporting ATPase subunit beta-2 (ATP1B2, P14415); Excitatory amino acid transporter 3 (SLC1A1, P43005); Sodium/potassium-transporting ATPase subunit alpha-4 (ATP1A4, Q13733); Urea transporter 2 (SLC14A2, Q15849); Sodium/potassium-transporting ATPase subunit alpha-1 (ATP1A1, P05023); Sodium-coupled neutral amino acid transporter 4 (SLC38A4, Q969I6); Amiloride-sensitive sodium channel subunit alpha (SCNN1A, P37088); B(0,+)-type amino acid transporter 1 (SLC7A9, P82251); Neutral and basic amino acid transport protein rBAT (SLC3A1, Q07837); Large neutral amino acids transporter small subunit 1 (SLC7A5, Q01650); Mineralocorticoid receptor (NR3C2, P08235); Amiloride-sensitive sodium channel subunit gamma (SCNN1G, P51170); Sodium/potassium-transporting ATPase subunit alpha-2 (ATP1A2, P50993); Solute carrier family 12 member 1 (SLC12A1, Q13621)

Metabolites
Aldosterone; Chloride ion; Hydrogen carbonate; Imino acids; L-Amino acid; L-Cysteine; Large Neutral Amino Acids; Organic Anion; Organic Cation; Potassium; Sodium; Urea

Reactions and transport
1. Transport: L-Cysteine [Extracellular Space] => L-Cysteine [Cytosol]; transporter: Neutral and basic amino acid transport protein rBAT/B(0,+)-type amino acid transporter 1 (SLC3A1, SLC7A9)
2. Transport: Organic Anion [Cytosol] => Organic Anion [Extracellular Space]; transporter: Solute carrier family 22 member 6 (SLC22A6)
3. Transport: Chloride ion [Cytosol] + Potassium [Cytosol] => Chloride ion [Extracellular Space] + Potassium [Extracellular Space]; transporter: Solute carrier family 12 member 6 (SLC12A6)
4. Transport: Sodium [Extracellular Space] + 2 Chloride ion [Extracellular Space] + Potassium [Extracellular Space] => 2 Chloride ion [Cytosol] + Potassium [Cytosol] + Sodium [Cytosol]; transporter: Solute carrier family 12 member 1 (SLC12A1)
5. Transport: Sodium [Extracellular Space] + Chloride ion [Extracellular Space] => Chloride ion [Cytosol] + Sodium [Cytosol]; transporter: Solute carrier family 12 member 3 (SLC12A3)
6. Transport: Chloride ion [Cytosol] => Chloride ion [Extracellular Space]; transporter: Chloride channel protein ClC-Ka (CLCNKA)
7. Transport: Imino acids [Extracellular Space] + Sodium [Extracellular Space] + Chloride ion [Extracellular Space] => Imino acids [Cytosol] + Chloride ion [Cytosol] + Sodium [Cytosol]; transporter: Sodium- and chloride-dependent transporter XTRP3 (SLC6A20)
8. Transport: 3 Sodium [Cytosol] + 2 Potassium [Extracellular Space] => 3 Sodium [Extracellular Space] + 2 Potassium [Cytosol]; transporter: Sodium/potassium ATPase (ATP1B2, ATP1A1, ATP1B1, FXYD2, ATP1A4, ATP1A2, ATP1B3, ATP1A3)
9. Transport: Organic Cation [Cytosol] => Organic Cation [Extracellular Space]; transporter: Solute carrier family 22 member 2 (SLC22A2)
10. Transport: Sodium [Extracellular Space] => Sodium [Cytosol]; transporter: Epithelial Sodium Channel (SCNN1G, SCNN1D, SCNN1B, SCNN1A)
11. Transport: Large Neutral Amino Acids [Cytosol] => Large Neutral Amino Acids [Extracellular Space]; transporter: SLC3A2/4F2hc Large neutral amino acids transporter small subunit 1 (SLC7A5, SLC3A2), SLC3A2/4F2hc Large neutral amino acids transporter small subunit 2 (SLC7A8, SLC3A2)
12. Transport: Sodium [Extracellular Space] + L-Amino acid [Extracellular Space] => L-Amino acid [Cytosol] + Sodium [Cytosol]; transporter: Excitatory amino acid transporter 3 (SLC1A1)
13. Transport: L-Amino acid [Cytosol] + Sodium [Cytosol] => Sodium [Extracellular Space] + L-Amino acid [Extracellular Space]; transporter: Sodium-coupled neutral amino acid transporter 4 (SLC38A4)
14. Transport: L-Amino acid [Cytosol] + Sodium [Cytosol] => Sodium [Extracellular Space] + L-Amino acid [Extracellular Space]; transporter: SLC3A2/4F2hc Y+L amino acid transporter 2 (SLC3A2, SLC7A6), SLC3A2/4F2hc Y+L amino acid transporter 1 (SLC7A7, SLC3A2)
15. Transport: Hydrogen carbonate [Extracellular Space] => Hydrogen carbonate [Cytosol]
16. Transport: Hydrogen carbonate [Cytosol] => Hydrogen carbonate [Extracellular Space]
17. Transport: Urea [Cytosol] => Urea [Extracellular Space]; transporter: Urea transporter 2 (SLC14A2)
18. Transport: Urea [Extracellular Space] => Urea [Cytosol]; transporter: Urea transporter 2 (SLC14A2)

Linked pathways
Transcription/Translation (SMP0000019) via Epithelial Sodium Channel, Sodium/potassium ATPase, Active Mineralocorticoid receptor (Homo sapiens)_Aldosterone

References
PMID 15050971, PMID 17475666, PMID 18200002, PMID 17764084, PMID 15776427, PMID 25318757, PMID 11473623, PMID 24855283, PMID 8812482, PMID 12112667, PMID 8528245, PMID 2430951, PMID 7536695, PMID 14702039